Curated chemical-gene interactions, Comparative Toxicogenomics Database
Organism: Bos taurus

The compound analog results in increased expression of mRNA:
- CYP24A1 (PMID 17302875)

The compound analog results in decreased expression of mRNA:
- PTH (PMID 17302875)

The compound analog results in decreased expression of protein:
- PTH (PMID 17302875)

Interactions in context:
- Ketoconazole promotes the reaction [the compound analog results in increased expression of CYP24A1 mRNA] (PMID 17302875)
- the compound analog promotes the reaction [Ketoconazole results in increased expression of CYP24A1 mRNA] (PMID 17302875)
- Ketoconazole promotes the reaction [the compound analog results in decreased expression of PTH mRNA] (PMID 17302875)
- Ketoconazole promotes the reaction [the compound analog results in decreased expression of PTH protein] (PMID 17302875)
- the compound analog promotes the reaction [Ketoconazole results in decreased expression of PTH mRNA] (PMID 17302875)
- the compound analog promotes the reaction [Ketoconazole results in decreased expression of PTH protein] (PMID 17302875)

Effects on cell and tissue processes:
- the compound affects positive regulation of male gonad development, in Genitalia, Male (PMID 24897786)

Compound: Vitamin D (MeSH D014807)
